Reaction class: C1z-C8y:O7x-*:C2x+C8y+O2x-C8x+C8y+O2a; C5x-C8y:*-*:C2y+C8y+O5x-C8y+C8y+O1a; O7x-O6a:C1z-*:C7x-C6a
KEGG reaction class RC00988 (atom-type changes at the reaction centre, the different atoms and the matched atoms)

[Substrate-product pairs]
- Rifamycin B / Rifamycin O

[Reactions]
- Rifamycin B + Oxygen <=> Rifamycin O + Hydrogen peroxide (R03736)
